Automatic matches of the figure's words to Homo sapiens gene names (unchecked): TNF, EGF, RHO, SKI, NODAL
Automatic matches of the figure's words to Mus musculus gene names (unchecked): Tnf, Egf, ras, Rho, Rhoa, Smad4, Smad7, Ski, Nodal

Caption: Signal transduction in the Transforming Growth Factor β(TGFβ) family pathway is finely regulated at many levels. Outside the cell latent Transforming Growth Factor β (LTGFβ) is activated by plasmin (uPA) among other unknown extracellular proteases. Thrombospondin-1 and β6 integrin play key roles in assembly and activation of the proteolytic complex. Free TGF β ligand is bound extracellularly and may be sequestered by Decorin. Noggin and Gremlin play similar roles to Decorin, but for Bone Morphogenetic Protein ligands. The TGF β type III receptor (IIIR), also termed betaglycan, presents ligand to the preformed TGF β type I (IR) and type II (IIR) receptor tetrameric signaling complex. This is particularly important with TGFβ 2, where betaglycan substantially increases its binding affinity for the receptor signaling complex. Non Smad signaling pathways activated by ligand binding include Ras-ERK, Rho-JNK, RhoA-p160RCCK, TAK1-p38MAPK and PP2A-S6 kinase. Ligand binding also facilitates phosphorylation and activation of the TGFβ IR serine-threonine kinase domain by the TGFβ IIR serine-threonine kinase domain. TGFβ IR in turn phosphorylates receptor Smads 2/3. The interaction of Smads with the TGFβ IR is facilitated by SARA. BAMBI is a dominant negative, kinase deficient isoform of TGFβ receptor. Smad 7 is an inhibitory Smad that inhibits Smad 2/3 association with Smad4, the co-Smad. Smad7 is a rapidly inducible negative regulator of TGFβ signaling. Phosphorylated receptor Smads 2/3 then associate with the co-Smad4 and translocate to the nucleus, where they coactivate or corepress certain specific target genes by binding to their respective transcription complexes, with or without directly contacting DNA, depending on the promoter in question. Smurf mediate ubiquitination of preformed Smad complexes, thereby negatively regulating Smad signaling to the nucleus. C-Ski and Sno-N are transcriptional factors that negatively regulate Smad activity in the nucleus.
Paper: Growth factor signaling in lung morphogenetic centers: automaticity, stereotypy and symmetry. David Warburton, et al. Respir Res. 2003;4(1):5-5. PMC185249, F4
Pathway figure: Signal transduction in the Transforming Growth Factor B(TGFB) family pathway is finely regulated at many levels
